A biochemical reaction

Equation:
Phosphatidylethanolamine + KDO2-lipid A 1-(2-aminoethyl diphosphate) <=> Diacylglycerol + KDO2-lipid A 1,4'-bis(2-aminoethyl diphosphate)

Compounds:
* Diacylglycerol (C00165, C5H6O5R2)
* Phosphatidylethanolamine (C00350, C7H12NO8PR2)
* KDO2-lipid A 1-(2-aminoethyl diphosphate) (C21461, C112H208N3O42P3)
* KDO2-lipid A 1,4'-bis(2-aminoethyl diphosphate) (C21463, C114H214N4O45P4)

Substrate-product pairs:
* KDO2-lipid A 1-(2-aminoethyl diphosphate) / KDO2-lipid A 1,4'-bis(2-aminoethyl diphosphate) (RC00002)

Pathways:
* Lipopolysaccharide biosynthesis (map00540)

Name of this reaction: phosphatidylethanolamine:KDO2-lipid-A-1-(2-aminoethyl diphosphate) ethanolaminephosphotransferase
KEGG reaction R11557

Enzymes:
* lipid A phosphoethanolamine transferase (EC 2.7.8.43)

Orthologs:
* lipid A ethanolaminephosphotransferase (eptA, pmrC, K03760): E. coli eptA

Cross-references:
* RHEA: 46907
